G0S2 (Homo sapiens): relations recorded in Comparative Toxicogenomics Database
This database curates links between chemicals and genes. Its gene-to-gene pairs are inferred by rule, often only because both genes are linked to the same chemical, so the cited papers may not show a direct effect.

G0S2 has its expression controlled by ESR1 [PMID 14699072, 19059307]; INS [PMID 28628672]; NOG [PMID 27188386]; TGFB1 [PMID 30165855].
G0S2 has its state changed by AQP7 [PMID 11972053, 32406909]; AQP9 [PMID 11972053, 19341753, 32406909]; AS3MT [PMID 28537708, 32406909]; CTSL [PMID 23968587, 32406909]; GSTO1 [PMID 16930657, 32406909]; PNP [PMID 12928150, 19248796, 32406909]; SLCO1B1 [PMID 16479312, 32406909].
G0S2 is affected by 1,1,1-Trichloro-2-(o-chlorophenyl)-2-(p-chlorophenyl)ethane [PMID 19371625, 24096037]; 1-nitropyrene [PMID 19041380]; 17alpha-ethynylestradiol [PMID 17555576, 26865667]; 17beta-estradiol [PMID 19484750, 20106945, 20660070, 23019147, 30165855, 32145629 and 1 more]; 2,2',5,5'-tetrachlorobiphenyl [PMID 36804509]; 2,3,7,8-tetrachlorodibenzodioxine [PMID 17555868, 17942748, 17949056, 19770486, 26232522, 32109520]; 3,3',5,5'-tetrabromobisphenol A [PMID 33476716]; 3-isobutyl-1-methyl-7H-xanthine [PMID 28628672]; 4,4'-sulfonyldiphenol [PMID 27685785, 34831106]; 5-fluorouracil [PMID 15352031]; Arsenic [PMID 32525701]; Arsenic Trioxide [PMID 29633893]; Dasatinib [PMID 20579391]; L-ascorbic acid [PMID 17639512]; Lactic Acid [PMID 30851411]; N-Nitrosopyrrolidine [PMID 32234424]; O-methyleugenol [PMID 32234424]; Resveratrol [PMID 17257620]; Rosiglitazone [PMID 17639046, 21515302, 25572481]; S-(1,2-dichlorovinyl)-L-cysteine [PMID 35811015]; Selenium [PMID 17293063]; Tungsten carbide [PMID 18078969]; Vitamin E [PMID 19244175]; aflatoxin B1 [PMID 19770486, 20106945, 22100608, 25378103, 27153756]; all-trans-retinoic acid [PMID 17218384, 21934132, 23546556, 33167477].
G0S2 is affected by aristolochic acid A [PMID 33212167]; arsenite(3-) [PMID 19716837, 23974009, 32406909]; benzo[a]pyrene [PMID 15808406, 20106945, 20127859, 27901495, 32234424]; benzo[a]pyrene diol epoxide I [PMID 20382639]; bis(2-ethylhexyl) phthalate [PMID 19850644, 31163220]; bisphenol A [PMID 19371625, 20170705, 23019147, 25181051, 27685785, 29275510 and 6 more]; bisphenol F [PMID 34831106, 35598417]; bosentan [PMID 29761207]; butan-1-ol [PMID 29432896]; cadmium atom [PMID 19716837, 21120746, 23369406, 24067728]; calcitriol [PMID 16002434, 26485663]; chloropicrin [PMID 26352163]; cobalt atom [PMID 18078969]; cobalt dichloride [PMID 23052192]; copper(II) oxide [PMID 22077320]; crocidolite asbestos [PMID 24160326, 25757056]; cyclosporin A [PMID 20106945, 27989131, 33631201]; dexamethasone [PMID 25047013, 28628672]; diallyl trisulfide [PMID 34995734]; diethylstilbestrol [PMID 19371625, 22414680, 36621641]; dioxygen [PMID 22535156, 26516004]; dorsomorphin [PMID 27188386]; formaldehyde [PMID 20655997, 27664576, 28937961]; genistein [PMID 19371625, 23019147, 26865667]; gold molecular entity [PMID 34973136].
G0S2 is affected by hydrogen peroxide [PMID 20044591]; hydroquinone [PMID 31256213]; indometacin [PMID 28628672]; ketoconazole [PMID 36621641]; leflunomide [PMID 28988120]; lipopolysaccharide [PMID 18192897, 35811015]; menadione [PMID 20044591]; methylarsonous acid [PMID 18448484, 19716837, 20375083]; methylparaben [PMID 31745603]; ozone [PMID 35430440]; paracetamol [PMID 18544908, 26690555, 29067470]; paraquat [PMID 34097952]; perfluorooctane-1-sulfonic acid [PMID 32588087]; perfluorooctanoic acid [PMID 25868421, 28511854, 31896193]; phenobarbital [PMID 19159669]; phenylmercury acetate [PMID 26272509, 27188386]; poly(amido amine) [PMID 23806026]; poly(ethylene glycol) [PMID 24888373]; potassium chromate [PMID 22714537]; progesterone [PMID 20660070, 21795739, 31896193]; quercetin [PMID 17639512]; raloxifene hydrochloride [PMID 19059307]; silicon dioxide [PMID 22300531, 23806026, 25351596]; sodium arsenite [PMID 18448484, 29301061, 33145626]; sodium dodecyl sulfate [PMID 31734321].
G0S2 is affected by sunitinib [PMID 31533062]; tamoxifen [PMID 14699072, 17555576, 19059307, 20937368]; tert-butyl hydroperoxide [PMID 15336504]; triclosan [PMID 30510588]; troglitazone [PMID 25572481]; tungsten molecular entity [PMID 28666766]; valproic acid [PMID 24383497, 26272509, 27188386, 28001369, 29154799, 29501571]; zearalenone [PMID 19371625].
G0S2 is in a complex with G3BP1.